ATP10 (SGD:S000004385)
GO-CAM causal activity model. Organism: Saccharomyces cerevisiae S288C.

Annotated activities:
- ATP10 acts in mitochondrial proton-transporting ATP synthase complex assembly [PMID 14998992]
- ATP10 has protein folding chaperone; primary input ATP6 [PMID 14998992]
Other statements:
- ATP10 (located in cytoplasm) [PMID 22842922]
- ATP10 (located in mitochondrial inner membrane) [PMID 14998992]
- ATP10 (located in mitochondrial membrane) [PMID 2141026]
- ATP10 (located in mitochondrion) [PMID 16823961]
- ATP10 (located in mitochondrion) [PMID 22842922]
- ATP10 (located in mitochondrion) [PMID 24769239]